# ZNF677 (zinc finger protein 677)

Organism: Homo sapiens
Source: CollecTRI2
Regulator class: DNA-binding transcription factor
Content: signed links from curated resources and from text mining of abstracts (ExTRI2); counts in brackets are statements of an increase or a decrease

Activated targets (1):
- METTL3 (methyltransferase 3, N6-adenosine-methyltransferase complex catalytic subunit): ExTRI2; PMID 35678231

Repressed targets (3):
- CDKN3 (cyclin dependent kinase inhibitor 3): ExTRI2 (0 up, 3 down); PMID 35678231, 29997231
- AKT1 (AKT serine/threonine kinase 1): ExTRI2 (0 up, 3 down); PMID 37129799, 29997231
- HSPB1 (heat shock protein family B (small) member 1): ExTRI2; PMID 29997231

Targets with no sign in the literature, given a positive sign by the database's default rules (2):
- FOXO3 (forkhead box O3): ExTRI2; PMID 37129799
- GH1 (growth hormone 1): ExTRI2; PMID 25504438
